Leucovorin
Homo sapiens, Comparative Toxicogenomics Database, MeSH D002955

Leucovorin results in increased expression of protein:
- DHFR (PMID 16712799)

Leucovorin results in decreased activity of protein:
- SLC46A1 (PMID 17475902)

Interactions in context:
- [Leucovorin co-treated with Cisplatin co-treated with Fluorouracil] results in decreased expression of ALB protein (PMID 20180123)
- ANGPTL2 mRNA results in increased susceptibility to [Leucovorin co-treated with Fluorouracil co-treated with Irinotecan] (PMID 17327601)
- ARL6IP5 protein affects the susceptibility to [Fluorouracil co-treated with Leucovorin co-treated with Cisplatin] (PMID 22452940)
- ARL6IP5 protein affects the susceptibility to [Fluorouracil co-treated with Leucovorin co-treated with Oxaliplatin] (PMID 22452940)
- ATP5PO mRNA results in increased susceptibility to [Leucovorin co-treated with Fluorouracil co-treated with Irinotecan] (PMID 17327601)
- Leucovorin inhibits the reaction [Pyrimethamine inhibits the reaction [Oncostatin M results in increased expression of BCL6 mRNA]] (PMID 34953855)
- BOLL mRNA results in increased susceptibility to [Leucovorin co-treated with Fluorouracil co-treated with Irinotecan] (PMID 17327601)
- [10-hydroxycamptothecin co-treated with Fluorouracil co-treated with Leucovorin] results in increased activity of CASP3 protein (PMID 12934351)
- [Leucovorin co-treated with Fluorouracil] results in increased expression of CCNE1 mRNA (PMID 15342418)
- [Leucovorin co-treated with Fluorouracil] results in increased expression of CDC45 mRNA (PMID 15342418)
- [Leucovorin co-treated with Fluorouracil] results in increased expression of CDC6 mRNA (PMID 15342418)
- [Leucovorin co-treated with Fluorouracil] results in increased expression of CDK1 mRNA (PMID 15342418)
- [Leucovorin co-treated with Fluorouracil] results in increased expression of CDK2 mRNA (PMID 15342418)
- [Leucovorin co-treated with Fluorouracil] results in increased expression of CDKN1A mRNA (PMID 15342418)
- Leucovorin inhibits the reaction [DHFR gene mutant form results in decreased abundance of Folic Acid] (PMID 21310277)
- [Leucovorin co-treated with Fluorouracil] results in decreased activity of DPYD protein (PMID 7503095)
- DRD5 mRNA results in increased susceptibility to [Leucovorin co-treated with Fluorouracil co-treated with Irinotecan] (PMID 17327601)
- EML2 mRNA results in increased susceptibility to [Leucovorin co-treated with Fluorouracil co-treated with Irinotecan] (PMID 17327601)
- ERCC1 gene SNP affects the susceptibility to [Fluorouracil co-treated with Leucovorin co-treated with Oxaliplatin] (PMID 17401013)
- ERCC2 gene SNP affects the susceptibility to [Fluorouracil co-treated with Leucovorin co-treated with Oxaliplatin] (PMID 17401013)
- F8 mRNA results in increased susceptibility to [Leucovorin co-treated with Fluorouracil co-treated with Irinotecan] (PMID 17327601)
- FOLR1 protein affects the reaction [Leucovorin results in increased phosphorylation of STAT3 protein] (PMID 25841994)
- GOLGA8A mRNA results in increased susceptibility to [Leucovorin co-treated with Fluorouracil co-treated with Irinotecan] (PMID 17327601)
- HSPB1 protein affects the susceptibility to [Cisplatin co-treated with Fluorouracil co-treated with Leucovorin] (PMID 19088045)
- Leucovorin inhibits the reaction [Methotrexate results in increased expression of IL1B mRNA] (PMID 24444433)
- Leucovorin inhibits the reaction [Methotrexate results in increased expression of IL6 mRNA] (PMID 24444433)
- IL6ST protein affects the reaction [Leucovorin results in increased phosphorylation of STAT3 protein] (PMID 25841994)
- LGALS8 mRNA results in increased susceptibility to [Leucovorin co-treated with Fluorouracil co-treated with Irinotecan] (PMID 17327601)
- Leucovorin inhibits the reaction [Methotrexate results in decreased expression of MAT2A mRNA] (PMID 22193356)
- MTHFR gene polymorphism results in increased susceptibility to [Fluorouracil co-treated with Leucovorin] (PMID 18633250)
- PSG9 mRNA results in increased susceptibility to [Leucovorin co-treated with Fluorouracil co-treated with Irinotecan] (PMID 17327601)
- SERPINE2 mRNA results in increased susceptibility to [Leucovorin co-treated with Fluorouracil co-treated with Irinotecan] (PMID 17327601)
- Leucovorin inhibits the reaction [SLC19A1 protein results in increased transport of Methotrexate] (PMID 21879757)
- SLC22A6 protein results in increased uptake of Leucovorin (PMID 16098483)
- SLC22A8 protein results in increased uptake of Leucovorin (PMID 16098483)
- Leucovorin inhibits the reaction [SLC46A1 protein results in increased transport of Folic Acid] (PMID 17475902)
- Leucovorin inhibits the reaction [Pyrimethamine results in decreased expression of SOCS3 mRNA] (PMID 34953855)
- Leucovorin results in increased activity of and results in increased phosphorylation of STAT3 protein (PMID 25841994)
- TYMP mRNA affects the susceptibility to [Irinotecan co-treated with Fluorouracil co-treated with Leucovorin] (PMID 17454858)
- [Arsenic Trioxide co-treated with Fluorouracil co-treated with Leucovorin] results in decreased expression of TYMS mRNA (PMID 20501625)
- TYMS gene polymorphism results in increased susceptibility to [Leucovorin co-treated with Fluorouracil co-treated with Cisplatin co-treated with Paclitaxel] (PMID 16424979)
- TYMS mRNA affects the susceptibility to [Irinotecan co-treated with Fluorouracil co-treated with Leucovorin] (PMID 17454858)
- TYMS promoter polymorphism results in increased susceptibility to [Fluorouracil co-treated with Leucovorin co-treated with Oxaliplatin co-treated with Docetaxel] (PMID 19074750)
- TYMS protein affects the susceptibility to [Fluorouracil co-treated with Leucovorin] (PMID 18676755)
- XRCC1 protein affects the susceptibility to [Fluorouracil co-treated with Leucovorin co-treated with Cisplatin] (PMID 22452940)
- XRCC1 protein affects the susceptibility to [Fluorouracil co-treated with Leucovorin co-treated with Oxaliplatin] (PMID 22452940)
- ZNF32 mRNA results in increased susceptibility to [Leucovorin co-treated with Fluorouracil co-treated with Irinotecan] (PMID 17327601)
- ZNF582 mRNA results in increased susceptibility to [Leucovorin co-treated with Fluorouracil co-treated with Irinotecan] (PMID 17327601)
- ZRSR2 mRNA results in increased susceptibility to [Leucovorin co-treated with Fluorouracil co-treated with Irinotecan] (PMID 17327601)

Effects on cell and tissue processes:
- [10-hydroxycamptothecin co-treated with Fluorouracil co-treated with Leucovorin] results in increased apoptotic process, in Intestine, Large, Cells (PMID 12934351)
- Leucovorin inhibits the reaction [[Temozolomide co-treated with Pyrimethamine] results in increased apoptotic process], in Skin, Cell Line, Tumor (PMID 19435820)
- Leucovorin inhibits the reaction [Methotrexate results in decreased cellular metabolic process], in Breast, Cell Line, Tumor (PMID 34953855)
- Leucovorin inhibits the reaction [Pyrimethamine results in decreased cellular metabolic process], in Breast, Cell Line, Tumor (PMID 34953855)
- Leucovorin results in decreased membrane lipid catabolic process (PMID 15613067)
- Leucovorin inhibits the reaction [Folic Acid deficiency results in decreased S-adenosylmethionine biosynthetic process], in Hep G2 Cells (PMID 22193356)
- Leucovorin inhibits the reaction [Methotrexate results in decreased S-adenosylmethionine biosynthetic process], in Hep G2 Cells (PMID 22193356)
